L-tryptophan biosynthesis in Leptospira borgpetersenii serovar Hardjo-bovis (strain JB197)

Class: Amino-acid biosynthesis

Sub-pathway: L-tryptophan from chorismate
Step 2 of 5: Anthranilate phosphoribosyltransferase, gene trpD (LBJ_2157), UniProt Q04R23, EC 2.4.2.18
  N-(5-phospho-beta-D-ribosyl)anthranilate + diphosphate = 5-phospho-alpha-D-ribose 1-diphosphate + anthranilate [RHEA:11768]
  Cofactors: Mg(2+)
  Function: Catalyzes the transfer of the phosphoribosyl group of 5-phosphorylribose-1-pyrophosphate (PRPP) to anthranilate to yield N-(5'-phosphoribosyl)-anthranilate (PRA).
  Evidence for the pathway: by sequence model
Step 3 of 5: N-(5'-phosphoribosyl)anthranilate isomerase, gene trpF (LBJ_1866), UniProt Q04RT3, EC 5.3.1.24
  N-(5-phospho-beta-D-ribosyl)anthranilate = 1-(2-carboxyphenylamino)-1-deoxy-D-ribulose 5-phosphate [RHEA:21540]
  Evidence for the pathway: by sequence model
Step 5 of 5: Tryptophan synthase alpha chain, gene trpA (LBJ_0914), UniProt Q04U62, EC 4.2.1.20
  (1S,2R)-1-C-(indol-3-yl)glycerol 3-phosphate + L-serine = D-glyceraldehyde 3-phosphate + L-tryptophan + H2O [RHEA:10532]
  Evidence for the pathway: by sequence model
Step 5 of 5: Tryptophan synthase beta chain, gene trpB (LBJ_0913), UniProt Q04U63, EC 4.2.1.20
  (1S,2R)-1-C-(indol-3-yl)glycerol 3-phosphate + L-serine = D-glyceraldehyde 3-phosphate + L-tryptophan + H2O [RHEA:10532]
  Cofactors: pyridoxal 5'-phosphate
  Function: The beta subunit is responsible for the synthesis of L-tryptophan from indole and L-serine.
  Evidence for the pathway: by sequence model
